Pathway figure: Opposite immune effects of M1-like and M2-like TAMs in the tumor microenvironment
Paper: Targeting tumor-associated macrophages in the tumor microenvironment. Kaiwen Zhou, et al. Oncol Lett. 2020 Nov;20(5):234. PMC7500051, F5
Candidate Homo sapiens genes, from OCR of the figure and alias matching: CD4, ARG1, CEBPB, TAM, IL10, CCL22, CCL20, CCL5, TH, FOXP3, IFNG
Candidate Mus musculus genes, from OCR of the figure and alias matching: Cd4, ras, Arg1, Cebpb, Il10, Ccl22, Ccl20, Ccl5, Th, Foxp3, Ifng

Caption: Opposite immune effects of M1-like and M2-like TAMs in the tumor microenvironment. Left: IL12, IFNγ and iNOS derived from M1-like TAMs activate NK cells and TLRs that cause Th1 pro-inflammatory response and anti-tumor activity. Inhibition of PI3Kγ strongly activates the NF-κB pathway, causing increased expression of proinflammatory factors, including IL12 and IFNγ. Right: TGF-β and IL10 derived from M2-like TAMs activate Tregs by upregulating Foxp3 in CD4+ T cells that cause Th2 anti-inflammatory response and pro-tumor activity. CCL5, CCL20 and CCL22 released by M2-like TAMs activate iTregs, Arginase-1 and NOS to suppress effector T cells to promote immune suppression in the TME. PI3Kγ works downstream of many chemoattractant-receptors, such as receptor tyrosine kinases (VEGF-R1 and CSF1R) and G protein-coupled receptors (CCR2 and CXCR4). Inhibition of the NF-κB pathway activates PI3Kγ, causing increased expression of anti-inflammatory factors, including ARG1, TGFβ and CCL5. mTORC1, mammalian target of rapamycin complex 1; MyD88, Myeloid differentiation primary response 88 protein; PI3Kγ, phosphoinositide 3-kinase γ; TIR, toll/interleukin receptor domain; TLR/ILR, Toll-like receptor/interleukin receptor; ARG, Arginase; TGFβ, transforming growth factor β; CCL, C-C motif chemokine ligand; IL, interleukin; IFNγ, interferon γ; iNOS, inducible nitric oxide synthase; GPCR, G protein-coupled receptor; RTK, receptor tyrosine kinase; C/EBPβ, enhancer-binding proteins; RAS, KRAS proto-oncogene, GTPase.
